Organism: Homo sapiens
Assembly: Homodimer

Components:
- LGALS2 (Galectin-2, UniProt P05162), 2 copies

Disease: Effective suppressor of inflammatory bowel disease.; Has protective function against cardiac-related diseases.
PDB structures: 5dg2, 5dg1, 5ews
Evidence: physical interaction evidence used in manual assertion (ECO:0000353); wwpdb:1hlc
References: PMID 25097826

Complex: Galectin-2 complex
Complex Portal accession: CPX-95
Also called: Beta-galactoside-binding lectin L-14-II; S-Lac lectin 2

Sugar-binding protein complex specific for lactose and lactose related saccharides. Plays role in cell-cell and cell-matrix interactions based on sugar recognition. Induces apoptosis of mucosal T cells thus ameliorating intestinal inflammation.

Properties: Approximate dimensions of dimer are 57x35x24 Armstron. Dimeric interface of anti-parallel beta-sheets is stabilised by only four hydrogen bonds.

Gene Ontology: T cell homeostasis (GO:0043029); cell-cell adhesion (GO:0098609); positive regulation of apoptotic process (GO:0043065); lactose binding (GO:0030395); positive regulation of inflammatory response (GO:0050729); galectin complex (GO:1990724)